2-deoxy-D-ribose 1-phosphate degradation in Escherichia coli O157:H7 (strain EC4115 / EHEC)

Class: Carbohydrate degradation

Sub-pathway: D-glyceraldehyde 3-phosphate and acetaldehyde from 2-deoxy-alpha-D-ribose 1-phosphate
Step 1 of 2: Phosphopentomutase, gene deoB (ECH74115_5898), UniProt B5Z4R5, EC 5.4.2.7
  2-deoxy-alpha-D-ribose 1-phosphate = 2-deoxy-D-ribose 5-phosphate [RHEA:27658]
  alpha-D-ribose 1-phosphate = D-ribose 5-phosphate [RHEA:18793]
  Cofactors: Mn(2+)
  Location: Cytoplasm
  Evidence for the pathway: by sequence model
Step 2 of 2: Deoxyribose-phosphate aldolase, gene deoC (ECH74115_5896), UniProt B5Z4R3, EC 4.1.2.4
  2-deoxy-D-ribose 5-phosphate = D-glyceraldehyde 3-phosphate + acetaldehyde [RHEA:12821]
  Location: Cytoplasm
  Function: Catalyzes a reversible aldol reaction between acetaldehyde and D-glyceraldehyde 3-phosphate to generate 2-deoxy-D-ribose 5-phosphate.
  Evidence for the pathway: by sequence model
